galactonate transporter (D-galactonate transporter, dgoT, UniProt P0AA76)

Organism: Escherichia coli K-12

Transport
Galactonic acid: Periplasmic Space => Cytosol; Hydrogen Ion: Periplasmic Space => Cytosol (Active); transporter in Inner Membrane
Galactonic acid: Extracellular Space => Periplasmic Space; transporter in Outer Membrane

Function
Involved in transporter activity. Intake of galactonate into the cell.